Reaction: H2O + Arbutin 6-phosphate <-> beta-D-Glucose 6-phosphate + Hydroquinone (SABIO-RK)

Escherichia coli: 6-phospho-beta-glucosidase (EC 3.2.1.86), chbF (P17411). Source: Cellobiose-6-phosphate hydrolase (CelF) of Escherichia coli: characterization and assignment to the unusual family 4 of glycosylhydrolases (PMID 10572139).
  - H2O + Arbutin 6-phosphate => beta-D-Glucose 6-phosphate + Hydroquinone; cofactor Mn2+, NAD+; rate law Michaelis-Menten; recombinant; pH 7.5, 37 °C; concentration(NAD+) 0.001 M, Km(Arbutin 6-phosphate) 0.00035 ± 4e-05 M, concentration(Arbutin 6-phosphate) 0.0005 to 0.004 M, concentration(unknown compound) 0.376 mg/ml, concentration(Mn2+) 0.001 M, Vmax 3.55e-05 ± 1.333e-06 mol s^-1 g^-1